Alzheimer disease-presenilin pathway
Source: PANTHER, through Pathway Commons. Organism: Homo sapiens.
Genes (96): ACTA1, ACTA2, ACTB, ACTBL2, ACTC1, ACTG1, ACTG2, ACTR2, ADAM17, AFDN, APBB2, APBB3, APH1B, APP, BACE1, BACE2, CD44, CDH1, CDH3, CTNNB1, DVL1, DVL2, DVL3, ERBB4, ERN1, FSTL1, FZD1, FZD10, FZD2, FZD3, FZD4, FZD5, FZD6, FZD7, FZD8, FZD9, GSK3B, ITPR1, ITPR2, ITPR3, JUP, KAT5, KAT7, LEF1, LRP1, LRP1B, LRP2, LRP3, LRP4, LRP5, LRP6, MMP14, MMP15, MMP16, MMP17, MMP24, MMP25, NCSTN, NECTIN1, NOTCH1, NOTCH2, NOTCH3, NOTCH4, PSEN1, PSEN2, PSENEN, RBPJ, RBPJL, TCF7L1, TCF7L2, TRIM2, TRIM3, TRPC1, TRPC4, TRPC5, TRPC6, TRPC7, WNT1, WNT10A, WNT10B, WNT11, WNT16, WNT2, WNT2B, WNT3, WNT3A, WNT4, WNT5A, WNT5B, WNT6, WNT7A, WNT7B, WNT8A, WNT8B, WNT9A, WNT9B
Small molecules (1): calcium(2+)
These relations were computed from reaction records, so a cited paper may support only one of the underlying steps.

Network:
ADAM17 changes the state of ERBB4 [PMID 9685416, 10744726, 12869563, 15746097, 17486069]; NECTIN1; NOTCH1 [PMID 1831692, 9244301, 10882062, 10882063, 11799064, 12354787 and 6 more]; NOTCH2, NOTCH3, NOTCH4 [PMID 10882062, 10882063, 11799064, 12651094, 14973298, 14986688].
Each of APH1B, NCSTN, PSENEN changes the state of APBB2, APBB3, CD44, NECTIN1; APP [PMID 10423252, 11847218, 12011466, 12515826, 12829747, 16174740 and 3 more]; ERBB4 [PMID 11679632].
BACE1 changes the state of APBB2, APBB3; APP [PMID 23041113, 25523424, 27474742].
BACE2 changes the state of APBB2, APBB3, APP.
Each of DVL1, DVL2, DVL3 changes the state of GSK3B [PMID 10421629, 17318175, 17529994, 17569865, 18339531, 19107203 and 4 more].
ERN1 changes the state of TRIM2, TRIM3.
Each of FSTL1, FZD10, FZD9, WNT10A, WNT10B, WNT11, WNT16, WNT2, WNT2B, WNT3, WNT4, WNT5B, WNT6, WNT7A, WNT7B, WNT8A, WNT8B, WNT9A, WNT9B changes the state of DVL1, DVL2, DVL3.
FZD1 changes the state of DVL1 [PMID 15747065]; DVL2 [PMID 19379695, 23535009]; DVL3.
Each of FZD2, FZD3, FZD4, FZD8 changes the state of DVL1, DVL3; DVL2 [PMID 19379695, 23535009].
Each of FZD5, FZD7, WNT5A changes the state of DVL1, DVL3 [PMID 11779461, 12839624, 15121866, 15509575, 18606138, 18615587 and 1 more]; DVL2 [PMID 11779461, 12839624, 15121866, 15509575, 18606138, 18615587 and 3 more].
Each of FZD6, WNT3A changes the state of DVL1, DVL2, DVL3 [PMID 11779461, 12839624, 15121866, 15509575, 18606138, 18615587 and 1 more].
GSK3B changes the state of CTNNB1 [PMID 8666229, 9065402, 9233789, 9312064, 9482734, 9990852 and 126 more].
Each of MMP14, MMP15, MMP16, MMP17, MMP24, MMP25 changes the state of CD44, NECTIN1.
PSEN1 changes the state of APBB2, APBB3, CD44, NECTIN1, TRPC1, TRPC4, TRPC5, TRPC6, TRPC7; APP [PMID 12011466, 12805356, 15699049, 16266835, 16325427, 16404590 and 7 more]; CTNNB1 [PMID 11266469, 16844947, 21239495]; ERBB4 [PMID 11679632].
PSEN2 changes the state of APBB2, APBB3, CD44, CTNNB1, NECTIN1, TRPC1, TRPC4, TRPC5, TRPC6, TRPC7; APP [PMID 12011466]; ERBB4 [PMID 11679632].
WNT1 changes the state of DVL1 [PMID 15747065]; DVL2, DVL3.
GSK3B controls phosphorylation of CTNNB1 [PMID 8666229, 9065402, 9233789, 9312064, 9482734, 9990852 and 117 more].
Each of PSEN1, PSEN2 controls phosphorylation of ERN1.
Each of ITPR1, ITPR2, ITPR3 controls transport of the chemical calcium(2+) [PMID 1693919, 11413485, 12471263, 15545263, 16920709, 17429043 and 5 more].
Each of TRPC1, TRPC4, TRPC5 controls transport of the chemical calcium(2+) [PMID 1309948, 2457808, 2844759, 5961668, 6218823, 8107964 and 49 more].
Each of TRPC6, TRPC7 controls transport of the chemical calcium(2+) [PMID 1309948, 2457808, 2844759, 5961668, 6218823, 8107964 and 53 more].
Found in complexes with one another: FSTL1, FZD1.
Found in complexes with one another: FZD1, WNT1 [PMID 14734786].
Found in complexes with one another: FZD1, WNT10A [PMID 14734786].
Found in complexes with one another: FZD1, WNT10B [PMID 14734786].
Found in complexes with one another: FZD1, WNT11 [PMID 14734786].
Found in complexes with one another: FZD1, WNT16 [PMID 14734786].
Found in complexes with one another: FZD1, WNT2 [PMID 14734786].
Found in complexes with one another: FZD1, WNT2B [PMID 14734786].
Found in complexes with one another: FZD1, WNT3 [PMID 14734786].
Found in complexes with one another: FZD1, WNT3A [PMID 14734786].
Found in complexes with one another: FZD1, WNT4 [PMID 14734786].
Found in complexes with one another: FZD1, WNT5A [PMID 14734786].
Found in complexes with one another: FZD1, WNT5B [PMID 14734786].
Found in complexes with one another: FZD1, WNT6 [PMID 14734786].
Found in complexes with one another: FZD1, WNT7A [PMID 14734786].
Found in complexes with one another: FZD1, WNT7B [PMID 14734786].
Found in complexes with one another: FZD1, WNT8A [PMID 14734786].
Found in complexes with one another: FZD1, WNT8B [PMID 14734786].
Found in complexes with one another: FZD1, WNT9A [PMID 14734786].
Found in complexes with one another: FZD1, WNT9B [PMID 14734786].
Found in complexes with one another: FSTL1, FZD10.
Found in complexes with one another: FZD10, WNT1 [PMID 14734786].
Found in complexes with one another: FZD10, WNT10A [PMID 14734786].
Found in complexes with one another: FZD10, WNT10B [PMID 14734786].
Found in complexes with one another: FZD10, WNT11 [PMID 14734786].
Found in complexes with one another: FZD10, WNT16 [PMID 14734786].
Found in complexes with one another: FZD10, WNT2 [PMID 14734786].
Found in complexes with one another: FZD10, WNT2B [PMID 14734786].
Found in complexes with one another: FZD10, WNT3 [PMID 14734786].
Found in complexes with one another: FZD10, WNT3A [PMID 14734786].
Found in complexes with one another: FZD10, WNT4 [PMID 14734786].
Found in complexes with one another: FZD10, WNT5A [PMID 14734786].
Found in complexes with one another: FZD10, WNT5B [PMID 14734786].
Found in complexes with one another: FZD10, WNT6 [PMID 14734786].
Found in complexes with one another: FZD10, WNT7A [PMID 14734786].
Found in complexes with one another: FZD10, WNT7B [PMID 14734786].
Found in complexes with one another: FZD10, WNT8A [PMID 14734786].
Found in complexes with one another: FZD10, WNT8B [PMID 14734786].
Found in complexes with one another: FZD10, WNT9A [PMID 14734786].
Found in complexes with one another: FZD10, WNT9B [PMID 14734786].
Found in complexes with one another: FSTL1, FZD2.
Found in complexes with one another: FZD2, WNT1 [PMID 14734786].
Found in complexes with one another: FZD2, WNT10A [PMID 14734786].
Found in complexes with one another: FZD2, WNT10B [PMID 14734786].
Found in complexes with one another: FZD2, WNT11 [PMID 14734786].
Found in complexes with one another: FZD2, WNT16 [PMID 14734786].
Found in complexes with one another: FZD2, WNT2 [PMID 14734786].
Found in complexes with one another: FZD2, WNT2B [PMID 14734786].
Found in complexes with one another: FZD2, WNT3 [PMID 14734786].
Found in complexes with one another: FZD2, WNT3A [PMID 14734786].
Found in complexes with one another: FZD2, WNT4 [PMID 14734786].
Found in complexes with one another: FZD2, WNT5A [PMID 14734786].
Found in complexes with one another: FZD2, WNT5B [PMID 14734786].
Found in complexes with one another: FZD2, WNT6 [PMID 14734786].
Found in complexes with one another: FZD2, WNT7A [PMID 14734786].
Found in complexes with one another: FZD2, WNT7B [PMID 14734786].
Found in complexes with one another: FZD2, WNT8A [PMID 14734786].
Found in complexes with one another: FZD2, WNT8B [PMID 14734786].
Found in complexes with one another: FZD2, WNT9A [PMID 14734786].
Found in complexes with one another: FZD2, WNT9B [PMID 14734786].
Found in complexes with one another: FSTL1, FZD3.
Found in complexes with one another: FZD3, WNT1 [PMID 14734786].
Found in complexes with one another: FZD3, WNT10A [PMID 14734786].
Found in complexes with one another: FZD3, WNT10B [PMID 14734786].
Found in complexes with one another: FZD3, WNT11 [PMID 14734786].
Found in complexes with one another: FZD3, WNT16 [PMID 14734786].
Found in complexes with one another: FZD3, WNT2 [PMID 14734786].
Found in complexes with one another: FZD3, WNT2B [PMID 14734786].
Found in complexes with one another: FZD3, WNT3 [PMID 14734786].
Found in complexes with one another: FZD3, WNT3A [PMID 14734786].
Found in complexes with one another: FZD3, WNT4 [PMID 14734786].
Found in complexes with one another: FZD3, WNT5A [PMID 14734786].
Found in complexes with one another: FZD3, WNT5B [PMID 14734786].
Found in complexes with one another: FZD3, WNT6 [PMID 14734786].
Found in complexes with one another: FZD3, WNT7A [PMID 14734786].
Found in complexes with one another: FZD3, WNT7B [PMID 14734786].
Found in complexes with one another: FZD3, WNT8A [PMID 14734786].
Found in complexes with one another: FZD3, WNT8B [PMID 14734786].
Found in complexes with one another: FZD3, WNT9A [PMID 14734786].
Found in complexes with one another: FZD3, WNT9B [PMID 14734786].
Found in complexes with one another: FSTL1, FZD4.
Found in complexes with one another: FZD4, WNT1 [PMID 14734786].
Found in complexes with one another: FZD4, WNT10A [PMID 14734786].
Found in complexes with one another: FZD4, WNT10B [PMID 14734786].
Found in complexes with one another: FZD4, WNT11 [PMID 14734786].
Found in complexes with one another: FZD4, WNT16 [PMID 14734786].
Found in complexes with one another: FZD4, WNT2 [PMID 14734786].
Found in complexes with one another: FZD4, WNT2B [PMID 14734786].
Found in complexes with one another: FZD4, WNT3 [PMID 14734786].
Found in complexes with one another: FZD4, WNT3A [PMID 14734786].
Found in complexes with one another: FZD4, WNT4 [PMID 14734786].
Found in complexes with one another: FZD4, WNT5A [PMID 14734786].
Found in complexes with one another: FZD4, WNT5B [PMID 14734786].
Found in complexes with one another: FZD4, WNT6 [PMID 14734786].
Found in complexes with one another: FZD4, WNT7A [PMID 14734786].
Found in complexes with one another: FZD4, WNT7B [PMID 14734786].
Found in complexes with one another: FZD4, WNT8A [PMID 14734786].
Found in complexes with one another: FZD4, WNT8B [PMID 14734786].
Found in complexes with one another: FZD4, WNT9A [PMID 14734786].
Found in complexes with one another: FZD4, WNT9B [PMID 14734786].
Found in complexes with one another: FSTL1, FZD5.
Found in complexes with one another: FZD5, WNT1 [PMID 14734786].
Found in complexes with one another: FZD5, WNT10A [PMID 14734786].
Found in complexes with one another: FZD5, WNT10B [PMID 14734786].
Found in complexes with one another: FZD5, WNT11 [PMID 14734786].
Found in complexes with one another: FZD5, WNT16 [PMID 14734786].
Found in complexes with one another: FZD5, WNT2 [PMID 14734786].
Found in complexes with one another: FZD5, WNT2B [PMID 14734786].
Found in complexes with one another: FZD5, WNT3 [PMID 14734786].
Found in complexes with one another: FZD5, WNT3A [PMID 14734786].
Found in complexes with one another: FZD5, WNT4 [PMID 14734786].
Found in complexes with one another: FZD5, WNT5A [PMID 14734786].
Found in complexes with one another: FZD5, WNT5B [PMID 14734786].
Found in complexes with one another: FZD5, WNT6 [PMID 14734786].
Found in complexes with one another: FZD5, WNT7A [PMID 14734786].
Found in complexes with one another: FZD5, WNT7B [PMID 14734786].
Found in complexes with one another: FZD5, WNT8A [PMID 14734786].
Found in complexes with one another: FZD5, WNT8B [PMID 14734786].
Found in complexes with one another: FZD5, WNT9A [PMID 14734786].
Found in complexes with one another: FZD5, WNT9B [PMID 14734786].
Found in complexes with one another: FSTL1, FZD6.
Found in complexes with one another: FZD6, WNT1 [PMID 14734786].
Found in complexes with one another: FZD6, WNT10A [PMID 14734786].
Found in complexes with one another: FZD6, WNT10B [PMID 14734786].
Found in complexes with one another: FZD6, WNT11 [PMID 14734786].
Found in complexes with one another: FZD6, WNT16 [PMID 14734786].
Found in complexes with one another: FZD6, WNT2 [PMID 14734786].
Found in complexes with one another: FZD6, WNT2B [PMID 14734786].
Found in complexes with one another: FZD6, WNT3 [PMID 14734786].
Found in complexes with one another: FZD6, WNT3A [PMID 14734786].
Found in complexes with one another: FZD6, WNT4 [PMID 14734786].
Found in complexes with one another: FZD6, WNT5A [PMID 14734786].
Found in complexes with one another: FZD6, WNT5B [PMID 14734786].
Found in complexes with one another: FZD6, WNT6 [PMID 14734786].
Found in complexes with one another: FZD6, WNT7A [PMID 14734786].
Found in complexes with one another: FZD6, WNT7B [PMID 14734786].
Found in complexes with one another: FZD6, WNT8A [PMID 14734786].
Found in complexes with one another: FZD6, WNT8B [PMID 14734786].
Found in complexes with one another: FZD6, WNT9A [PMID 14734786].
Found in complexes with one another: FZD6, WNT9B [PMID 14734786].
Found in complexes with one another: FSTL1, FZD7.
Found in complexes with one another: FZD7, WNT1 [PMID 14734786].
Found in complexes with one another: FZD7, WNT10A [PMID 14734786].
Found in complexes with one another: FZD7, WNT10B [PMID 14734786].
Found in complexes with one another: FZD7, WNT11 [PMID 14734786].
Found in complexes with one another: FZD7, WNT16 [PMID 14734786].
Found in complexes with one another: FZD7, WNT2 [PMID 14734786].
Found in complexes with one another: FZD7, WNT2B [PMID 14734786].
Found in complexes with one another: FZD7, WNT3 [PMID 14734786].
Found in complexes with one another: FZD7, WNT3A [PMID 14734786].
Found in complexes with one another: FZD7, WNT4 [PMID 14734786].
Found in complexes with one another: FZD7, WNT5A [PMID 14734786].
Found in complexes with one another: FZD7, WNT5B [PMID 14734786].
Found in complexes with one another: FZD7, WNT6 [PMID 14734786].
Found in complexes with one another: FZD7, WNT7A [PMID 14734786].
Found in complexes with one another: FZD7, WNT7B [PMID 14734786].
Found in complexes with one another: FZD7, WNT8A [PMID 14734786].
Found in complexes with one another: FZD7, WNT8B [PMID 14734786].
Found in complexes with one another: FZD7, WNT9A [PMID 14734786].
Found in complexes with one another: FZD7, WNT9B [PMID 14734786].
Found in complexes with one another: FSTL1, FZD8.
Found in complexes with one another: FZD8, WNT1 [PMID 14734786].
Found in complexes with one another: FZD8, WNT10A [PMID 14734786].
Found in complexes with one another: FZD8, WNT10B [PMID 14734786].
Found in complexes with one another: FZD8, WNT11 [PMID 14734786].
Found in complexes with one another: FZD8, WNT16 [PMID 14734786].
Found in complexes with one another: FZD8, WNT2 [PMID 14734786].
Found in complexes with one another: FZD8, WNT2B [PMID 14734786].
Found in complexes with one another: FZD8, WNT3 [PMID 14734786].
Found in complexes with one another: FZD8, WNT3A [PMID 14734786].
Found in complexes with one another: FZD8, WNT4 [PMID 14734786].
Found in complexes with one another: FZD8, WNT5A [PMID 14734786].
Found in complexes with one another: FZD8, WNT5B [PMID 14734786].
Found in complexes with one another: FZD8, WNT6 [PMID 14734786].
Found in complexes with one another: FZD8, WNT7A [PMID 14734786].
Found in complexes with one another: FZD8, WNT7B [PMID 14734786].
Found in complexes with one another: FZD8, WNT8A [PMID 14734786].
Found in complexes with one another: FZD8, WNT8B [PMID 14734786].
Found in complexes with one another: FZD8, WNT9A [PMID 14734786].
Found in complexes with one another: FZD8, WNT9B [PMID 14734786].
Found in complexes with one another: FSTL1, FZD9.
Found in complexes with one another: FZD9, WNT1 [PMID 14734786].
Found in complexes with one another: FZD9, WNT10A [PMID 14734786].
Found in complexes with one another: FZD9, WNT10B [PMID 14734786].
Found in complexes with one another: FZD9, WNT11 [PMID 14734786].
Found in complexes with one another: FZD9, WNT16 [PMID 14734786].
Found in complexes with one another: FZD9, WNT2 [PMID 14734786].
Found in complexes with one another: FZD9, WNT2B [PMID 14734786].
Found in complexes with one another: FZD9, WNT3 [PMID 14734786].
Found in complexes with one another: FZD9, WNT3A [PMID 14734786].
Found in complexes with one another: FZD9, WNT4 [PMID 14734786].
Found in complexes with one another: FZD9, WNT5A [PMID 14734786].
Found in complexes with one another: FZD9, WNT5B [PMID 14734786].
Found in complexes with one another: FZD9, WNT6 [PMID 14734786].
Found in complexes with one another: FZD9, WNT7A [PMID 14734786].
Found in complexes with one another: FZD9, WNT7B [PMID 14734786].
Found in complexes with one another: FZD9, WNT8A [PMID 14734786].
Found in complexes with one another: FZD9, WNT8B [PMID 14734786].
Found in complexes with one another: FZD9, WNT9A [PMID 14734786].
Found in complexes with one another: FZD9, WNT9B [PMID 14734786].
Found in complexes with one another: ACTA1, AFDN, CDH1, CTNNB1, JUP, NECTIN1 [PMID 11113628, 14718571, 16038619, 16184169, 26568295, 26701804].
Found in complexes with one another: ACTA2, AFDN, CDH3, CTNNB1, JUP, NECTIN1.
Found in complexes with one another: ACTB, AFDN, CDH1, CTNNB1, JUP, NECTIN1.
Found in complexes with one another: ACTBL2, AFDN, CDH1, CTNNB1, JUP, NECTIN1.
Found in complexes with one another: ACTC1, AFDN, CDH1, CTNNB1, JUP, NECTIN1.
Found in complexes with one another: ACTG1, AFDN, CDH1, CTNNB1, JUP, NECTIN1.
Found in complexes with one another: ACTG2, AFDN, CDH1, CTNNB1, JUP, NECTIN1.
Found in complexes with one another: ACTR2, AFDN, CDH1, CTNNB1, JUP, NECTIN1.
Found in complexes with one another: CTNNB1, LEF1 [PMID 11212302, 11751639, 14681455, 17113388, 19136966, 21075118 and 1 more].
Found in complexes with one another: CTNNB1, TCF7L1.
Found in complexes with one another: CTNNB1, TCF7L2 [PMID 17072303, 22699938].
Found in complexes with one another: ACTA2, CDH1.
Found in complexes with one another: ACTA1, CDH3.
Found in complexes with one another: ACTB, CDH3.
Found in complexes with one another: ACTBL2, CDH3.
Found in complexes with one another: ACTC1, CDH3.
Found in complexes with one another: ACTG1, CDH3.
Found in complexes with one another: ACTG2, CDH3.
Found in complexes with one another: ACTR2, CDH3.
Found in complexes with one another: APBB2, APP, KAT5 [PMID 11441186].
Found in complexes with one another: APBB2, APP, KAT7.
Found in complexes with one another: APBB2, LRP1.
Found in complexes with one another: APBB2, LRP1B.
Found in complexes with one another: APBB2, LRP2.
Found in complexes with one another: APBB2, LRP3.
Found in complexes with one another: APBB2, LRP4.
Found in complexes with one another: APBB2, LRP5.
Found in complexes with one another: APBB2, LRP6.
Found in complexes with one another: APBB3, APP, KAT5.
Found in complexes with one another: APBB3, KAT7.
Found in complexes with one another: APBB3, LRP1.
Found in complexes with one another: APBB3, LRP1B.
Found in complexes with one another: APBB3, LRP2.
Found in complexes with one another: APBB3, LRP3.
Found in complexes with one another: APBB3, LRP4.
Found in complexes with one another: APBB3, LRP5.
Found in complexes with one another: APBB3, LRP6.
Found in complexes with one another: NOTCH1, NOTCH2, NOTCH3, NOTCH4, RBPJ [PMID 11390662, 11997524, 12374742, 12913000, 14681455, 15546612 and 3 more].
Found in complexes with one another: NOTCH1, NOTCH2, NOTCH3, NOTCH4, RBPJL.
Found in complexes with one another: APH1B, NCSTN, PSEN1, PSEN2, PSENEN [PMID 10206645, 12297508, 12740439, 12794186, 14681455, 15274632 and 5 more].